Tryptophan metabolism
Organism: Homo sapiens. WikiPathways WP465.
Classified as: classic metabolic pathway; tryptophan degradation pathway; tryptophan biosynthetic pathway; aryl hydrocarbon receptor signaling pathway; indoleamine and related compounds biosynthetic pathway; signaling pathway; enterochromaffin-like cell; indoleamine and related compounds metabolic pathway; tryptophan metabolic pathway; serotonin secreting cell; kynurenine metabolic pathway; regulatory pathway; type EC enteroendocrine cell

This pathway describes the metabolism of tryptophan, an essential amino acid.
Originally adapted from: KEGG, and expanded with information from Agus 2018, Dehhaghi 2019, and Gao 2020.

"The tryptophan (Trp) metabolism follows three major pathways in the gastrointestinal tract: 1. direct transformation of Trp, including ligands of the aryl hydrocarbon receptor (AhR), by the gut microbiota; 2. through the kynurenine pathway in both immune and epithelial cells via indoleamine 2,3-dioxygenase (IDO) 1; 3. the serotonin (5-hydroxytryptamine [5-HT]) production pathway in enterochromaffin cells via Trp hydroxylase 1 (TpH1)." Agus 2018.

Proteins on this pathway have targeted assays available via the CPTAC Assay Portal.

How the pathway is wired (the order is not curated; it follows the arrows of the diagram):
1. Indole-3-acetate -> Indole-3-aldehyde (dashed line)
2. Indole-3-aldehyde stimulates AHR
3. STAT1 drives transcription or translation of STAT1 (inhibited by Butyrate)
4. STAT1 modifies STAT1 {P}
5. SCFAs -> Butyrate (dashed line)
6. Butyrate -| HDAC
7. alpha-tocopherol stimulates Serotonin [enterochromaffin cell] (PMID 23797870)
8. Serotonin [enterochromaffin cell] -> 5-Hydroxyindoleacetaldehyde (catalysed by MAOA)
9. Serotonin [enterochromaffin cell] -> Formyl-5-hydroxy kynurenamine (catalysed by IDO2)
10. Serotonin [enterochromaffin cell] -> N-Methylserotonin (catalysed by INMT)
11. Serotonin [enterochromaffin cell] => N-Acetylserotonin (catalysed by AANAT; central synthesis; PMID 31825083)
12. 5-Hydroxyindoleacetaldehyde => 5-Hydroxyindoleacetate (catalysed by ALDH2, AOX1)
13. 5-Hydroxyindoleacetate -> 5-Methoxyindoleacetate (catalysed by ASMT)
14. N-Acetylserotonin => Melatonin (catalysed by ASMT; central synthesis; PMID 31825083)
15. Melatonin -> 6-Hydroxymelatonin (catalysed by CYP1A1)
16. Melatonin -> Formyl-N-acetyl-5- methoxykynurenamine (catalysed by IDO2)
17. Tyramine stimulates Serotonin [enterochromaffin cell] (PMID 23797870)
18. cholate stimulates Serotonin [enterochromaffin cell] (PMID 23797870)
19. 4-aminobenzoic acid stimulates Serotonin [enterochromaffin cell] (PMID 23797870)
20. SCFAs stimulates Serotonin [enterochromaffin cell] (PMID 23797870)
21. IDO2 drives transcription or translation of IDO2 (stimulated by STAT1 {P}, HDAC)
22. IDO1 drives transcription or translation of IDO1 (stimulated by STAT1 {P}, HDAC)
23. L-Tryptophan -> 5-Hydroxy-L-tryptophan [enterochromaffin cell] + microbial pathway interaction (catalysed by TpH1 [enterochromaffin cell], TPH2; peripheral synthesis (TPH1) vs central synthesis (TPH2); PMID 31825083)
24. L-Tryptophan => Indolepyruvate (catalysed by IL4I1; PMID 31258331)
25. L-Tryptophan -> Indolepyruvate (catalysed by ArAT; dashed line)
26. L-Tryptophan -> [Phenylalanine, Tyrosine and Tryptophan metabolism] (dashed line)
27. L-Tryptophan => Tryptamine (catalysed by DDC)
28. L-Tryptophan -> Tryptamine (dashed line; (A) Decarboxylation of tryptophan to tryptamine by Clostridium sporogenes and Ruminococcus gnavus.; PMID 31258331)
29. L-Tryptophan -> Indole (catalysed by TNA (tnaA1), TNA (tnaA2), TNA (tnaA); dashed line)
30. L-Tryptophan => Formylkynurenine (catalysed by IDO2, TDO2; PMID 31825083)
31. L-Tryptophan -> Indole-3-acetamide (catalysed by TMO (TDO2), TrD; dashed line)
32. L-Tryptophan -> L-Kynurenine (catalysed by IDO1; dashed line)
33. 5-Hydroxy-L-tryptophan [enterochromaffin cell] -> 5-Hydroxy-N-formylkynurenine (catalysed by INDO2 (IDO1))
34. 5-Hydroxy-L-tryptophan [enterochromaffin cell] => Serotonin [enterochromaffin cell] (catalysed by DDC [enterochromaffin cell]; PMID 31825083)
35. 5-Hydroxy-N-formylkynurenine -> 5-Hydroxykynurenine (catalysed by AFMID)
36. 5-Hydroxykynurenine -> 5-hydroxykynurenamine (catalysed by DDC)
37. 5-hydroxykynurenamine -> 4,6-Dihydroxyquinoline (catalysed by MAOA)
38. Indolepyruvate -> ILA (catalysed by porC, porB; dashed line)
39. Indolepyruvate <-> ILA (catalysed by fldH, fldH [enterochromaffin cell]; dashed line; PMID 31258331)
40. Indolepyruvate => Indole-3-acetaldehyde (PMID 31258331)
41. ILA -> IA (catalysed by fldB, fldC; dashed line; PMID 31258331)
42. IA -> IPA (catalysed by acdA; dashed line; PMID 31258331)
43. IA stimulates AHR
44. IA => Indolyl acryloyl glycine (dashed line; PMID 31258331)
45. IPA stimulates AHR
46. IPA => Indolyl acryloyl glycine (dashed line; PMID 31258331)
47. Indole-3-acetaldehyde -> Tryptophol (dashed line; PMID 31258331)
48. Indole-3-acetaldehyde -> Indole-3-acetate (catalysed by ALDH2; PMID 31258331)
49. Indole-3-acetaldehyde -> Indole-3-acetate (dashed line)
50. Indole-3-acetaldehyde stimulates AHR
51. Tryptophol -> Indole-3-acetaldehyde (dashed line)
52. Indole-3-acetate -> skatole (dashed line; PMID 31258331, 29468141)
53. Indole-3-acetate -> Indole acetic glutamine (PMID 31258331)
54. Indole-3-acetate stimulates AHR
55. Tryptamine -> Indole-3-acetaldehyde (catalysed by MAOA, AOC1)
56. Tryptamine -> Indole-3-acetaldehyde (dashed line)
57. Tryptamine stimulates AHR
58. Tryptamine -> N-Methyltryptamine (catalysed by INMT)
59. Indole => Indican
60. Indole stimulates AHR
61. Indole => indole-sulfonic acid
62. AHR stimulates IDO2
63. Formylkynurenine => N-formylanthranilate (catalysed by KYNU)
64. Formylkynurenine => L-Kynurenine (catalysed by AFMID; PMID 31825083)
65. N-formylanthranilate => Anthranilate (catalysed by AFMID)
66. Anthranilate -> [Benzoate degradation via hydroxylation] (dashed line)
67. Anthranilate => 3-Hydroxyanthranilate (PMID 31258331)
68. 3-Hydroxyanthranilate => Cinnavalininate (catalysed by CAT)
69. 3-Hydroxyanthranilate => Quinolinic acid (PMID 31825083)
70. 3-Hydroxyanthranilate => 2-Amino-3-carboxymuconate (catalysed by HAAO; PMID 31258331)
71. Quinolinic acid -> [Nicotinate and nicotinamide metabolism] (dashed line)
72. 2-Amino-3-carboxymuconate -> Quinolinic acid (PMID 31258331)
73. 2-Amino-3-carboxymuconate -> 2-Aminomuconate (catalysed by ACMSD)
74. 2-Amino-3-carboxymuconate => picolinate (PMID 31258331)
75. 2-Aminomuconate => picolinate
76. L-Kynurenine => Kynurenic Acid (catalysed by (KYAT1, KYAT2 (AADAT), KYAT3, KYAT4 (GOT2)))
77. L-Kynurenine => Anthranilate (catalysed by KYNU; PMID 31258331)
78. L-Kynurenine => 3-Hydroxy- L-kynurenine (catalysed by KMO; liver PW; PMID 31258331, 31825083)
79. L-Kynurenine -> 3-Hydroxy- L-kynurenine (catalysed by KYNU; dashed line)
80. Kynurenic Acid => Quinaldic Acid
81. 3-Hydroxy- L-kynurenine => Kynurenic Acid (PMID 31825083)
82. 3-Hydroxy- L-kynurenine => 3-Hydroxyanthranilate (catalysed by KYNU; PMID 31258331, 31825083)
83. 3-Hydroxy- L-kynurenine -> 3-Hydroxyanthranilate (catalysed by KMO; dashed line)
84. 3-Hydroxy- L-kynurenine -> 3-Hydroxykynurenamine (catalysed by 4.1.1.-; dashed line)
85. 3-Hydroxy- L-kynurenine is linked to 4-(2-Amino-3-hydroxyphenyl)- 2,4-dioxobutanoate (catalysed by AADAT (KYAT3))
86. 3-Hydroxykynurenamine => 4,8-Dihydroxyquinoline (catalysed by MAOA)
87. 4-(2-Amino-3-hydroxyphenyl)- 2,4-dioxobutanoate -> Xanthurenic acid
88. Indole-3-acetamide -> Indole-3-acetate (dashed line)
89. AHR stimulates IDO1
90. 2-Aminomuconate is linked to 2-Aminomuconate (catalysed by ALDH8A1)
91. 2-Aminomuconate -> 2-Oxoadipate (catalysed by 1.5.1.-; dashed line)
92. 2-Oxoadipate => Glutaryl-CoA (catalysed by DLD)
93. Glutaryl-CoA => Crotonoyl-CoA (catalysed by GCDH)
94. Crotonoyl-CoA => (S)-3-Hydroxy butyryl-CoA (catalysed by ECHS1)
95. (S)-3-Hydroxy butyryl-CoA => Acetoacetyl-CoA (catalysed by HADH)
96. Acetoacetyl-CoA => Acetyl-CoA (catalysed by ACAT1)
97. Acetyl-CoA -> [Glycolysis/Gluconeogenesis] (dashed line)

Members (42): ALDH2, IDO1, IDO2, GCDH, ASMT, TPH1, CYP1A1, DLD, MAOA, TRD, DDC, CAT, STAT1, AHR, ACAT1, AFMID, AANAT, ALDH8A1, AOX1, IL4I1, KYAT3, ACMSD, fldH, KMO, KYNU, INMT, KYAT1, HAAO, AOC1, TDO2, ECHS1, TPH2, tnaA2, HADH, porB, acdA, fldB, fldC, tnaA1, tnaA, AADAT, GOT2

Compounds: 2-Oxoadipate, Anthranilate, Indole-3-acetate, 5-hydroxykynurenamine, (S)-3-Hydroxy butyryl-CoA, 5-Methoxyindoleacetate, 2-Aminomuconate, 3-Hydroxy- L-kynurenine, N-formylanthranilate, 4,8-Dihydroxyquinoline, Cinnavalininate, 3-Hydroxykynurenamine, Indole-3-acetaldehyde, Formyl-5-hydroxy kynurenamine, 2-Amino-3-carboxymuconate, Serotonin, 3-Hydroxyanthranilate, Formyl-N-acetyl-5- methoxykynurenamine, 5-Hydroxyindoleacetate, Quinolinic acid, Formylkynurenine, 4-(2-Amino-3-hydroxyphenyl)- 2,4-dioxobutanoate, ILA, skatole, Indolepyruvate, Acetyl-CoA, alpha-tocopherol, Indole, 5-Hydroxy-L-tryptophan, Butyrate, L-Kynurenine, Melatonin, 5-Hydroxykynurenine, Xanthurenic acid, Indole-3-acetamide, N-Methylserotonin, Tryptophol, Tryptamine, 5-Hydroxy-N-formylkynurenine, 4,6-Dihydroxyquinoline, indole-sulfonic acid, SCFAs, L-Tryptophan, Kynurenic Acid, Acetoacetyl-CoA, Indican, N-Methyltryptamine, Crotonoyl-CoA, 5-Hydroxyindoleacetaldehyde, 4-aminobenzoic acid, Indolyl acryloyl glycine, Tyramine, 6-Hydroxymelatonin, Indole-3-aldehyde, Glutaryl-CoA, cholate, N-Acetylserotonin, picolinate, IA, IPA, Quinaldic Acid, Indole acetic glutamine

Linked pathways: Glycolysis/Gluconeogenesis; Nicotinate and nicotinamide metabolism; Benzoate degradation via hydroxylation; Phenylalanine, Tyrosine and Tryptophan metabolism
Diagram labels: endogenous serotonin in the gut is mainly released from ECs in response to a number of metabolites:; Enterochromaffin Cell; Unclear which route is taken to produce indolyl acryloyl glycine.; LEGEND; AhR ligand PMID:31825083.; AhR ligand PMID:31258331.; Potential AhR ligand (but in supraphysiological concentrations); Protein found in different species, leading to individual UniProt annotations.; NAD+ and niacin production
Notes on components:
- Indole-3-acetate: AKA IAA, Indole Acetic Acid; Indole acetic acid is converted to skatole by Lactobacillus, Clostridium, Bacteroides, and others.
- 5-hydroxykynurenamine: 5-Hydroxykynurenamine
- (S)-3-Hydroxy butyryl-CoA: (S)-3-Hydroxybutanoyl-CoA
- 5-Methoxyindoleacetate: 5-Methoxyindoleacetate
- 2-Aminomuconate: 2-Aminomuconate
- 3-Hydroxy- L-kynurenine: AKA 3-Hydroxy-L-kynurenine, 3H-KYN
- N-formylanthranilate: Formylanthranilate
- 4,8-Dihydroxyquinoline: 4,8-Dihydroxyquinoline
- Cinnavalininate: Cinnavalininate
- 3-Hydroxykynurenamine: 3-Hydroxykynurenamine
- 2-Amino-3-carboxymuconate: 2-Amino-3-carboxymuconate
- Serotonin: AKA 3-(2-Aminoethyl)-1H-indol-5-ol
- 3-Hydroxyanthranilate: AKA 3-Hydroxyanthranilate, 3-HAA
- Formyl-N-acetyl-5- methoxykynurenamine: Formyl-N-acetyl-5-methoxykynurenamine
- 5-Hydroxyindoleacetate: 5-Hydroxyindoleacetate
- IDO1: AKA indoleamine 2,3-dioxygenase, in both immune and epithelial cells [PMID: 22688187]
- Formylkynurenine: Formylkynurenine
- ILA: AKA Indole-3-lactic acid
- skatole: Indole acetic acid is converted to skatole by Lactobacillus, Clostridium, Bacteroides, and others.
- 4.1.1.-: Unclear which specific protein acts in this reaction
- TpH1: AKA Trp hydroxylase 1, produced in intestinal epithelial cells; peripheral synthesis
- HDAC: Family of proteins
- 1.5.1.-: Unclear which specific protein acts in this reaction.
- TrD: AKA Tryptophan Decarboxylase; protein from different species, is also expressed in plants (e.g. tobacco, PMID:10712558]
- DDC: In Agus et al, this protein is called "AAAD", aka "aromatic amino acid decarboxylase", which is known in UniProt at DCC; AAAD is an unrelated protein and its addition to Figure 2 of this paper is questionable [PMID:29902437]. Fig. 1 [PMID:31825083] mentions AADC, in peripheral synthesis.
- 5-Hydroxy-L-tryptophan: "The neurotransmitter 5-HT is produced in the brain through the Trp hydroxylase 2 enzyme (TpH2), [...], more than 90% of the body's 5-HT is produced in the gut and particularly in enterochromaffin cells (ECs), a specialized subtype of intestinal epithelial cell."
- DDC: Known under two EC numbers: aromatic-L-amino-acid/L-tryptophan decarboxylase [EC:4.1.1.28; EC:4.1.1.105]
- fldH: AKA phenyllactate dehydrogenase or indolelactic acid dehydrogenase (ILDH); species: Clostridium sporogenes (strain ATCC 7955 / DSM 767 / NBRC 16411 / NCIMB 8053 / NCTC 8594 / PA 3679)
- ArAT: AKA Aromatic amino acid aminotransferase, group of proteins
- KYNU: AKA kynureninase
- SCFAs: Short-Chain-fatty-acids
- KYAT1: KAT I/glutamine transaminase K/cysteine conjugate beta-lyase 1
- HAAO: AKA 3-hydroxyanthraniate 3,4-dioxygenase
- MAOA: AKA Monoamine Ozydase (MAO)
- TMO (TDO2): AKA Tryptophan 2,3-dioxygenase; abbreviation TMO is not know in UniProt (TDO2 is the gene name).
- TPH2: produced in the brain; central synthesis
- N-Acetylserotonin: AKA N-Acetylserotonin, NAS
- TNA (tnaA2): AKA Tryptophanase (2); Species: Symbiobacterium thermophilum (strain T / IAM 14863)
- IDO2: brain, liver and gut PW
- IA: AKA Indole acrylic acid
- IPA: AKA Indole-3-propionic acid
- porC: AKA pyruvate : ferrodoxin oxidoreductase C; in UniProt known as porG; Species: Helicobacter pylori, various strains (32 in UniProt). "Helicobacter pylori (H. pylori) is present in roughly 50% of the human population worldwide and infection levels reach over 70% in developing countries. The infection has classically been associated with different gastro-intestinal diseases, but also with extra gastric diseases. " [PMID:30065554]
- porB: AKA pyruvate : ferrodoxin oxidoreductase B; Species: Helicobacter pylori (strain J99 / ATCC 700824) (Campylobacter pylori J99)
- acdA: AKA acyl-CoA dehydrogenase; Species: Bacillus subtilis (strain 168)
- fldH: AKA phenyllactate dehydrogenase or indolelactic acid dehydrogenase (ILDH); species: Clostridium sporogenes (strain ATCC 15579)
- fldB: AKA phenyllactate dehydratase; fldBC is know as two entries in UniProt (fldB and fldC); Species: Clostridium sporogenes
- fldC: AKA phenyllactate dehydratase; fldBC is know as two entries in UniProt (fldB and fldC); Species: Clostridium sporogenes
- acdA: AKA acyl-CoA dehydrogenase; Species: Clostridium sporogenes (strain ATCC 15579)
- TNA (tnaA1): AKA Tryptophanase (1); Species: Symbiobacterium thermophilum (strain T / IAM 14863)
- TNA (tnaA): AKA Tryptophanase; Species: Proteus inconstans
- TNA (tnaA): AKA Tryptophanase; Species: Haemophilus influenzae
- KYAT2 (AADAT): KAT II/aminoadipate aminotransferase
- KYAT3: KAT III/cysteine conjugate beta-lyase 2
- KYAT4 (GOT2): KAT IV/glutamic-oxaloacetic transaminase 2/mitochondrial aspartate aminotransferase
- STAT1 {P}: FN-gamma–dependent phosphorylation of STAT1
Literature for components:
- Anthranilate: PMID 31258331
- Indole-3-acetate: PMID 31258331, 29468141
- 3-Hydroxy- L-kynurenine: PMID 31258331, 31825083
- Indole-3-acetaldehyde: PMID 31258331
- 2-Amino-3-carboxymuconate: PMID 31258331
- Serotonin: PMID 31825083
- 3-Hydroxyanthranilate: PMID 31258331, 31825083
- Quinolinic acid: PMID 31258331, 31825083
- IDO1: PMID 22688187
- ILA: PMID 31258331
- skatole: PMID 31258331, 29468141
- Indolepyruvate: PMID 31258331
- ASMT: PMID 31825083
- TpH1: PMID 25860609, 31825083
- HDAC: PMID 30619249
- Indole: PMID 31258331
- DDC: PMID 31825083
- 5-Hydroxy-L-tryptophan: PMID 31825083
- L-Kynurenine: PMID 31258331
- AANAT: PMID 31825083
- KMO: PMID 31825083
- Tryptophol: PMID 31258331
- Kynurenic Acid: PMID 31258331
- KYAT1: PMID 19826765
- Indican: PMID 31258331
- Indolyl acryloyl glycine: PMID 31258331
- TDO2: PMID 31825083
- TPH2: PMID 31825083
- N-Acetylserotonin: PMID 31825083
- IDO2: PMID 31825083
- picolinate: PMID 31258331
- IA: PMID 31258331
- IPA: PMID 31258331
- porC: PMID 30065554
- Quinaldic Acid: PMID 31258331
- KYAT2 (AADAT): PMID 19826765
- KYAT3: PMID 19826765
- KYAT4 (GOT2): PMID 19826765
- Indole acetic glutamine: PMID 31258331
References:
- Camille Martin-Gallausiaux et al. (2018) Butyrate Produced by Commensal Bacteria Down-Regulates Indolamine 2,3-Dioxygenase 1 ( IDO-1) Expression via a Dual Mechanism in Human Intestinal Epithelial Cells Front Immunol.. PMID 30619249
- Qian Han et al. (2010) Structure, expression, and function of kynurenine aminotransferases in human and rodent brains Cell Mol Life Sci.. PMID 19826765
- G Clarke et al. (2013) The microbiome-gut-brain axis during early life regulates the hippocampal serotonergic system in a sex-dependent manner Mol Psychiatry. PMID 22688187
- Denisse Bravo et al. (2018) Helicobacter pylori in human health and disease: Mechanisms for local gastric and systemic effects World J Gastroenterol.. PMID 30065554
- https://www.genome.jp/dbget-bin/www_bget?pathway+rno00380. KEGG Pathway rno00380
- Jing Gao et al. . PMID 29468141
- Mona Dehhaghi et al. (2019) Microorganisms, Tryptophan Metabolism, and Kynurenine Pathway: A Complex Interconnected Loop Influencing Human Health Status Int J Tryptophan Res.. PMID 31258331
- Jessica M Yano et al. (2015) Indigenous bacteria from the gut microbiota regulate host serotonin biosynthesis Cell. PMID 25860609
- Kan Gao et al. (2020) Tryptophan Metabolism: A Link Between the Gut Microbiota and Brain Adv Nutr .. PMID 31825083
- Allison Agus et al. (2018) Gut Microbiota Regulation of Tryptophan Metabolism in Health and Disease Cell Host Microbe. PMID 29902437
- Gary M Mawe et al. (2013) Serotonin signalling in the gut--functions, dysfunctions and therapeutic targets Nat Rev Gastroenterol Hepatol.. PMID 23797870